Automatic matches of the figure's words to Homo sapiens gene names (unchecked): ATXN2, EIF4G1, EIF4E, AGO1, ELF3, ITPR1, RORA, INPP5A, MTOR, RPS6

Caption: Physiological functions of ataxin-2. (A) Promotion of mRNA translation of specific genes via its interaction with the PABP and 3′ untranslated regions in the polyribosomes; (B) global suppression of translation under stress conditions via its interaction with the miRNA pathway proteins Ago1 and Me31b; (C) control of endocytosis through its binding to endophilins; (D) regulation of the calcium signaling pathway through the control of translation of some of their components; and (E) sensoring of nutritional and energetic state of the cells through the direct and/or indirect inhibition of the mTORC1 signaling pathway. Atxn2, Ataxin-2; PABP, polyA binding protein; eIF3, eukaryotic initiation factor 3; eIF4A, eukaryotic initiation factor4A; eIF4E, eukaryotic initiation factor 4E; IF4G1, eukaryotic initiation factor 4G1; Ago1, Argonuate 1; Me31b, Deadbox helicase me31B; SERCA2, smooth endoplasmic reticulum Ca-ATP-ase 2; INPP5A, inositol polyphosphate-5-phosphatase; Atp2a2, gene encoding the SERCA2 protein; RORA, retinoic acid-related orphan receptor alpha; PI3K, phosphoinositide 3-kinase; mTOR, mechanistic target of rapamycin; ITPR1, inositol triphosphate receptor 1; RPS6, ribosomal protein S6; 4E-BP, eIF4E-binding protein.
Paper: Spinocerebellar Ataxia Type 2: Clinicogenetic Aspects, Mechanistic Insights, and Management Approaches. Luis C. Velázquez-Pérez, et al. Front Neurol. 2017;8:472. PMC5601978, F4
Pathway figure: Physiological functions of ataxin-2
